A KEGG ortholog group

Pathways
* ABC transporters (map02010)

Functional classification
* KEGG Orthology (KO) > Brite Hierarchies > Protein families: signaling and cellular processes > Transporters
* Transporters > ABC transporters, eukaryotic type > ABCA (ABC1) subfamily > ABCA5, 6, 8, 9, 10 subgroups

Name of this ortholog: ATP-binding cassette, subfamily A (ABC1), member 8
KEGG ortholog K05650
Symbol: ABCA8

Genes in model organisms
* Homo sapiens (human): ABCA8
* Mus musculus (house mouse): Abca8a, Abca8b
* Rattus norvegicus (rat): Abca8, Abca8a

Cross-references
* TC: 3.A.1.211

References
* Tsuruoka S et al. Functional analysis of ABCA8, a new drug transporter. Biochem Biophys Res Commun 298:41-5 (2002) doi:10.1016/S0006-291X(02)02389-6
